Reaction: H+ + NADPH + 4-Methoxybenzaldehyde <-> NADP+ + 4-Methoxybenzyl alcohol (SABIO-RK)

Bos taurus: alcohol dehydrogenase (NADP+) (EC 1.1.1.2), AKR1A1 (Q3ZCJ2). Source: Purification and Characterization of a Reduced Nicotinamide Adenine Dinucleotide Phosphate-linked Aldehyde Reductase from Brain (PMID 4393513).
  - NADPH + 4-Methoxybenzaldehyde => NADP+ + 4-Methoxybenzyl alcohol; pH 7, 22 °C; Km(4-Methoxybenzaldehyde) 0.000141 M, Vmax 2.1e-07 mol s^-1 g^-1, concentration(NADPH) 0.00016 M